Reaction: Citryl-L2,3-diamino-propionic acid + ADP + phosphate = citrate + ATP + 3-aminoalanine
Not balanced or not checked.
Compounds:
- Citryl-L2,3-diamino-propionic acid (MNXM1092712; biggM:citdapp)
- ADP (MNXM40333; chebi:456216), C10H12N5O10P2, charge -3, SMILES NC1=NC=NC2=C1N=CN2[C@@H]1O[C@H](COP(=O)([O-])OP(=O)([O-])[O-])[C@@H](O)[C@H]1O
- phosphate (MNXM9; chebi:43474), HO4P, charge -2, SMILES [H]OP(=O)([O-])[O-]
- citrate (MNXM1107752; chebi:16947), C6H5O7, charge -3, SMILES O=C([O-])CC(O)(CC(=O)[O-])C(=O)[O-]
- ATP (MNXM3; chebi:30616), C10H12N5O13P3, charge -4, SMILES NC1=NC=NC2=C1N=CN2[C@@H]1O[C@H](COP(=O)([O-])OP(=O)([O-])OP(=O)([O-])[O-])[C@@H](O)[C@H]1O
- 3-aminoalanine (MNXM741395; chebi:18383), C3H8N2O2, charge 0, SMILES NCC(N)C(=O)O

The same reaction in each source database:
- BiGG: ADP C10H12N5O10P2 + Phosphate + Citryl-L2,3-diamino-propionic acid = 2,3-diaminopropionate + ATP C10H12N5O13P3 + Citrate + H+

Names: Citryl-L2,3-diamino-propionic acid Synthase

Source identifiers: BiGG CITDAPPS
MetaNetX MNXR155292
